# GCM1 (GCM transcription factor 1)

Organism: Homo sapiens
Source: CollecTRI
Content: signed transcription factor to target gene interactions collected from curated and text-mined resources

Activated targets (3):
- PGF (placental growth factor): ExTRI, GEREDB, TRRUST; PMID 18160678
- MFSD2A (MFSD2 lysolipid transporter A, lysophospholipid): ExTRI, NTNU curated, TRRUST; PMID 20484742
- ERVW-1 (endogenous retrovirus group W member 1, envelope): ExTRI, TRRUST; PMID 12397062, 16166624, 16528103, 19692500, 23867755, 24478419

Targets with no sign in the literature, counted as activated by default (8):
- MMP2 (matrix metallopeptidase 2): ExTRI; PMID 19289495
- GCM1 (GCM transcription factor 1): ExTRI; PMID 16166624, 22206674
- JUND (JunD proto-oncogene, AP-1 transcription factor subunit): ExTRI; PMID 22174410
- GFAP (glial fibrillary acidic protein): ExTRI; PMID 22828627
- MAPK8 (mitogen-activated protein kinase 8): ExTRI; PMID 19289495
- CYP19A1 (cytochrome P450 family 19 subfamily A member 1): GEREDB; PMID 12017545
- ERVFRD-1 (endogenous retrovirus group FRD member 1, envelope): ExTRI, TRRUST; PMID 20484742
- CREBBP (CREB binding lysine acetyltransferase): ExTRI; PMID 16166624
